Pathway: L-arabinose degradation via L-ribulose
Organism: Geobacillus stearothermophilus (Bacillus stearothermophilus)

Class: Carbohydrate degradation

Sub-pathway: D-xylulose 5-phosphate from L-arabinose (bacterial route)
Step 1 of 3: L-arabinose isomerase, gene araA, UniProt Q9S467, EC 5.3.1.4
  beta-L-arabinopyranose = L-ribulose [RHEA:14821]
  Cofactors: Mn(2+)
  Regulation: Inhibited by copper.
Step 2 of 3: Ribulokinase, gene araB, UniProt Q9S468, EC 2.7.1.16
  D-ribulose + ATP = D-ribulose 5-phosphate + ADP + H(+) [RHEA:17601]
  L-ribulose + ATP = L-ribulose 5-phosphate + ADP + H(+) [RHEA:22072]
  Evidence for the pathway: by sequence model
Step 3 of 3: L-ribulose-5-phosphate 4-epimerase, gene araD, UniProt Q9S469, EC 5.1.3.4
  L-ribulose 5-phosphate = D-xylulose 5-phosphate [RHEA:22368]
  Cofactors: Zn(2+)
  Function: Involved in the degradation of L-arabinose. Catalyzes the interconversion of L-ribulose 5-phosphate (LRu5P) and D-xylulose 5-phosphate (D-Xu5P) via a retroaldol/aldol mechanism (carbon-carbon bond cleavage analogous to a class II aldolase reaction).
  Evidence for the pathway: by similarity
